Organism: Cyriopagopus schioedtei
Specific function: Potently and reversibly inhibits some human voltage-gated sodium channels (Nav1.1/SCN1A (IC(50)=72.0 nM), Nav1.2/SCN2A (IC(50)=75.5 nM), Nav1.6/SCN8A (IC(50)=115.0 nM), Nav1.7/SCN9A (IC(50)=52.7-129.5 nM), Nav1.3/SCN3A (IC(50)=306.6 nM)) (PubMed:30784059). The hNav1.7/SCN9A channel inhibition occurs without any change in steady-state inactivation- and conductance-voltage relationships (PubMed:30784059). On adult mouse DRG neurons, this toxin is approximately 1000-fold more efficient to inhibit tetrodotoxin (TTX)-sensitive than TTX-resistant sodium currents (PubMed:30784059). In vivo, this toxin exhibits analgesic effects in mice pain models (PubMed:30784059).
Domains: Toxin_12 (PF07740)

## Gene Ontology
Biological process: pathogenesis
Cellular component: extracellular region
Molecular function: toxin activity; ion channel inhibitor activity

## References
PMID 30784059

Protein: Mu-theraphotoxin-Os1a (UniProt A0A4V8GZX0, HMDBP14458); also called Mu-TRTX-Os1a, Cyriotoxin-1a, Mu-theraphotoxin-Cs1a, CyrTx-1a